Pathway figure: Multilayer epigenetic mechanisms driving vascular remodelling in HAPH
Paper: Cellular Signalling Networks in High Altitude Pulmonary Hypertension: From Canonical Pathways to Emerging Targets. Sheng Ding, et al. Cell Prolif. 2026 Apr;59(4). PMC13052123, F9
Text mining of the figure suggests these Homo sapiens genes: BMPR2, PDGFB, MEG3, HOTAIR, PTEN, KCNK3, PTMS, CXCL12, CASZ1, KDM6A

Caption: Multilayer epigenetic mechanisms driving vascular remodelling in HAPH. Epigenetic dysregulation, through histone modifications and non‐coding RNA networks, is a key driver of HAPH. These alterations transcriptionally suppress key genes like BMPR2 and post‐transcriptionally modulate pathways critical for vascular cell proliferation and inflammation. Hypoxia stabilises this maladaptive state by reinforcing a pro‐remodelling epigenetic landscape, often centred on enhanced HIF‐1α signalling. The dynamic nature of these changes highlights their potential as treatment targets
